# ywhH

Organism: Bacillus subtilis 168
Source: DBTBS 4.1

Genes
Genes Synonyms Direction Genome position Function COG ID
ywhH
+ 3847348..3847821 COG2606S

Operon evidence: Genome analysis; downstream genes are on the opposite strand
Reference: Presecan E, et al. (1997), Genbank Z80360

Promoters

No Data

Terminator

Terminator sequence Absolute position Position from stop codon Free energy [kcal/mol] Downstream of
AAAAACATCCAGACATCGTCTGGATGTTTACTTATTTCACA
     >>>>>>>>>   <<<<<<<<<
3847827..3847847
6..26
-15.1
ywhH
